YNCP0008C (SGD:S000006570)
Organism: Saccharomyces cerevisiae S288C
Type: Gene Ontology causal activity model

Annotated activities:
- YNCP0008C acts in translational elongation [curator inference: PMID 9023104]
- YNCP0008C has ribosome binding [direct assay: PMID 10024171]
- YNCP0008C has triplet codon-amino acid adaptor activity [match to sequence model: PMID 9023104]
Other statements:
- YNCP0008C (located in cytosol) [curator inference: PMID 9023104]